Type: small molecule
Organism: Homo sapiens

Curated causal relations that act on it:
KHK (Ketohexokinase) up-regulates the quantity of [this small molecule] by chemical modification.
  Evidence (PMID 38971308; Homo sapiens): KHK catalyzes the phosphorylation of the C1 hydroxyl of fructose to generate fructose-1-phosphate (F-1P)

beta-D-fructofuranose (small molecule) up-regulates the activity of [this small molecule] as its precursor.
  Evidence (PMID 38971308; Homo sapiens): KHK catalyzes the phosphorylation of the C1 hydroxyl of fructose to generate fructose-1-phosphate (F-1P)

ALDOB (Fructose-bisphosphate aldolase B) down-regulates the quantity of [this small molecule] by chemical modification.
  Evidence (PMID 10970798; Homo sapiens; yes): Fructoaldolases (EC 4.1.2.13) catalyse the specific and reversible cleavage of fructose 1,6-bisphosphate (FBP) and fructose 1-phosphate (F1P) into dihydroxyacetone phosphate and D-glyceraldehyde 3-phosphate or D-glyceraldehyde respectively

Regulated entity: beta-D-fructofuranose 1-phosphate(2-)
Identifier: CHEBI:138881